Organism: Homo sapiens
Source: HTRIdb
Content: experimentally verified transcription factor binding to human genes, grouped by technique and paper

Chromatin Immunoprecipitation, PMID 19340300 (1):
CDKN2A

Transcription factor: ZNF362 (zinc finger protein 362)
